# hsa-miR-6806-3p

Organism: Homo sapiens
Source: miRTarBase
Content: experimentally tested microRNA to target interactions; genes are those of the organism named

Weak evidence from HITS-CLIP, PMID 19536157 (4):
SOWAHA ALKBH3 SSH3 MIA3

Weak evidence from HITS-CLIP, PMID 23313552 (5):
- DNAJC3 (DnaJ heat shock protein family (Hsp40) member C3)
- MEAF6 (MYST/Esa1 associated factor 6)
- NR3C1 (nuclear receptor subfamily 3 group C member 1)
- PTBP1 (polypyrimidine tract binding protein 1)
- SRD5A3 (steroid 5 alpha-reductase 3)

Weak evidence from HITS-CLIP, PMID 23706177 (1):
DUSP19

Weak evidence from HITS-CLIP, PMID 23824327 (5):
TLX1 FHDC1 EIF4EBP2 TIPRL CARNMT1

Weak evidence from PAR-CLIP, PMID 20371350 (3):
IGFBP5, ROBO4, ZBED3

Weak evidence from PAR-CLIP, PMID 21572407 (7):
ADIPOR2, AMOT, ARSK, PPP6R1, RUFY2, SH3GLB1, SNX10

Weak evidence from PAR-CLIP, PMID 22012620 (1):
RNF213

Weak evidence from PAR-CLIP, PMID 22100165 (10):
CDX1, ENTPD7, NAPEPLD, POLDIP2, SRSF11, SYT9, TSPYL1, ZNF264, ZNF525, ZNF701

Weak evidence from PAR-CLIP, PMID 22291592 (2):
CCR6 PRELID2

Weak evidence from PAR-CLIP, PMID 23446348 (4):
- UBR1 (ubiquitin protein ligase E3 component n-recognin 1)
- MCTS1 (MCTS1 re-initiation and release factor)
- TSLIG2 (tRNA splicing ligase complex subunit 2)
- ARID2 (AT-rich interaction domain 2)

Weak evidence from PAR-CLIP, PMID 23592263 (10):
CAVIN1, DDX19A, HMGB2, HSPA4, KANSL1, MSX2, RAB6C, SETD1B, TXNDC5, YOD1

Weak evidence from PAR-CLIP, PMID 24398324 (1):
LITAF

Weak evidence from PAR-CLIP, PMID 26701625 (5):
TTL, ARHGAP39, DIAPH1, AMBRA1, RBFOX2

Weak evidence from PAR-CLIP, PMID 27292025 (5):
- C3 (complement C3)
- POLG (DNA polymerase gamma, catalytic subunit)
- PRR13 (proline rich 13)
- NSG2 (neuronal vesicle trafficking associated 2)
- JAGN1 (jagunal vesicle mediated transporter 1)
